Relations of Homo sapiens FTMT in Recon X, through Pathway Commons
Pathway Commons derived these pairs by rule from the database's reactions. Any PMIDs belong to those reactions, and may not test the pair.

FTMT catalyses a step that follows the step catalysed by CYBRD1 [PMID 2154449, 9162052, 9722559, 11230685, 12755454, 16405854]; SLC40A1 [PMID 2154449, 9162052, 9722559, 16405854].
FTMT catalyses a step that precedes the step catalysed by CYBRD1 [PMID 2154449, 9162052, 9722559, 11230685, 12755454, 16405854]; SLC11A2 [PMID 2154449, 9162052, 9722559, 16405854].
FTMT controls consumption of iron(2+) [PMID 2154449, 9162052, 9722559, 11323407, 15201052, 16405854]; iron(3+) [PMID 2154449, 9162052, 9722559, 16405854].
FTMT controls production of iron(2+) [PMID 2154449, 9162052, 9722559, 16405854]; iron(3+) [PMID 2154449, 9162052, 9722559, 16405854].